bacilysin biosynthetic gene cluster from Bacillus sp. CS93 (MIBiG BGC0000888)

Organism: Bacillus sp. CS93 (NCBI taxon 679622)
Biosynthetic class: other
Locus: GQ889493.1
Annotation: completeness unknown, quality questionable.

Compounds
bacilysin: C12H18N2O5, 270.1216 Da; SMILES CC(N)C(=O)NC(C[C@H]1CCC(=O)[C@@H]2O[C@H]12)C(O)=O; bioactivity: antibacterial, antifungal; database ids npatlas:NPA015870, pubchem:160175

Genes, in cluster order
bacA (ACX35426.1; 166 aa, + strand): BacA
bacB (ACX35427.1; 236 aa, + strand): BacB
bacC (ACX35428.1; 253 aa, + strand): BacC. predicted role: biosynthetic, additional; domain order PKS_KR
bacD (ACX35429.1; 472 aa, + strand): BacD. predicted role: biosynthetic; domains bacilysin
bacE (ACX35430.1; 317 aa, + strand): BacE. predicted role: transport

References: PMID 20070370